# ARAF-PIK3R1 complex

Organism: Homo sapiens
Source: CORUM
Purification: pull down
Reference: PMID 10967104

Subunits (2):
- ARAF (A-Raf proto-oncogene, serine/threonine kinase): Serine/threonine-protein kinase A-Raf
- PIK3R1 (phosphoinositide-3-kinase regulatory subunit 1): Phosphatidylinositol 3-kinase regulatory subunit alpha

Synonyms: p85-A-Raf complex
